Reaction class: C0-C1a:*-P1b:*-*
KEGG reaction class RC03079 (atom-type changes at the reaction centre, the different atoms and the matched atoms)

## Substrate-product pairs
  Methane / alpha-D-Ribose 1-methylphosphonate 5-phosphate

## Reactions
  alpha-D-Ribose 1-methylphosphonate 5-phosphate + S-Adenosyl-L-methionine + Reduced acceptor <=> alpha-D-Ribose 1,2-cyclic phosphate 5-phosphate + Methane + L-Methionine + 5'-Deoxyadenosine + Acceptor (R10204)

## Pathways
  Phosphonate and phosphinate metabolism (rn00440)

## Orthologs
  alpha-D-ribose 1-methylphosphonate 5-phosphate C-P lyase [EC:4.7.1.1] (K06163)
